Organism: Archaeoglobus fulgidus (strain ATCC 49558 / DSM 4304 / JCM 9628 / NBRC 100126 / VC-16)

Sub-pathway: L-tryptophan from chorismate
Step 1 of 5: Anthranilate synthase component 1, gene trpE (AF_1603), UniProt O28669, EC 4.1.3.27
  chorismate + L-glutamine = anthranilate + pyruvate + L-glutamate + H(+) [RHEA:21732]
  Cofactors: Mg(2+)
  Regulation: Feedback inhibited by tryptophan.
  Function: Part of a heterotetrameric complex that catalyzes the two-step biosynthesis of anthranilate, an intermediate in the biosynthesis of L-tryptophan. In the first step, the glutamine-binding beta subunit (TrpG) of anthranilate synthase (AS) provides the glutamine amidotransferase activity which generates ammonia as a substrate that, along with chorismate, is used in the second step, catalyzed by the large alpha subunit of AS (TrpE) to produce anthranilate. In the absence of TrpG, TrpE can synthesize anthranilate directly from chorismate and high concentrations of ammonia (By similarity).
Step 1 of 5: Anthranilate synthase component 2, gene trpG (AF_1602), UniProt O28670, EC 4.1.3.27
  chorismate + L-glutamine = anthranilate + pyruvate + L-glutamate + H(+) [RHEA:21732]
  Function: Part of a heterotetrameric complex that catalyzes the two-step biosynthesis of anthranilate, an intermediate in the biosynthesis of L-tryptophan. In the first step, the glutamine-binding beta subunit (TrpG) of anthranilate synthase (AS) provides the glutamine amidotransferase activity which generates ammonia as a substrate that, along with chorismate, is used in the second step, catalyzed by the large alpha subunit of AS (TrpE) to produce anthranilate. In the absence of TrpG, TrpE can synthesize anthranilate directly from chorismate and high concentrations of ammonia (By similarity).
Step 2 of 5: Tryptophan biosynthesis protein TrpCD, gene trpCD (AF_1604), UniProt O28668, EC 4.1.1.48, 2.4.2.18
  1-(2-carboxyphenylamino)-1-deoxy-D-ribulose 5-phosphate + H(+) = (1S,2R)-1-C-(indol-3-yl)glycerol 3-phosphate + CO2 + H2O [RHEA:23476]
  N-(5-phospho-beta-D-ribosyl)anthranilate + diphosphate = 5-phospho-alpha-D-ribose 1-diphosphate + anthranilate [RHEA:11768]
  Cofactors: Mg(2+)
  Function: Bifunctional enzyme that catalyzes the second and fourth steps of tryptophan biosynthetic pathway. The second step is catalyzed by the anthranilate phosphoribosyltransferase, coded by the TrpD domain and the fourth step is catalyzed by indole-3-glycerol phosphate synthase, coded by the TrpC domain (By similarity).
  Evidence for the pathway: by sequence model
Step 3 of 5: N-(5'-phosphoribosyl)anthranilate isomerase, gene trpF (AF_1601), UniProt O28671, EC 5.3.1.24
  N-(5-phospho-beta-D-ribosyl)anthranilate = 1-(2-carboxyphenylamino)-1-deoxy-D-ribulose 5-phosphate [RHEA:21540]
Step 4 of 5: Tryptophan biosynthesis protein TrpCD, gene trpCD (AF_1604), UniProt O28668, EC 4.1.1.48, 2.4.2.18
  1-(2-carboxyphenylamino)-1-deoxy-D-ribulose 5-phosphate + H(+) = (1S,2R)-1-C-(indol-3-yl)glycerol 3-phosphate + CO2 + H2O [RHEA:23476]
  N-(5-phospho-beta-D-ribosyl)anthranilate + diphosphate = 5-phospho-alpha-D-ribose 1-diphosphate + anthranilate [RHEA:11768]
  Cofactors: Mg(2+)
  Function: Bifunctional enzyme that catalyzes the second and fourth steps of tryptophan biosynthetic pathway. The second step is catalyzed by the anthranilate phosphoribosyltransferase, coded by the TrpD domain and the fourth step is catalyzed by indole-3-glycerol phosphate synthase, coded by the TrpC domain (By similarity).
Step 5 of 5: Tryptophan synthase alpha chain, gene trpA (AF_1599), UniProt O28673, EC 4.2.1.20
  (1S,2R)-1-C-(indol-3-yl)glycerol 3-phosphate + L-serine = D-glyceraldehyde 3-phosphate + L-tryptophan + H2O [RHEA:10532]
  Evidence for the pathway: by sequence model
Step 5 of 5: Tryptophan synthase beta chain 1, gene trpB1 (AF_1600), UniProt O28672, EC 4.2.1.20
  (1S,2R)-1-C-(indol-3-yl)glycerol 3-phosphate + L-serine = D-glyceraldehyde 3-phosphate + L-tryptophan + H2O [RHEA:10532]
  Cofactors: pyridoxal 5'-phosphate
  Function: The beta subunit is responsible for the synthesis of L-tryptophan from indole and L-serine.
Step 5 of 5: Tryptophan synthase beta chain 2, gene trpB2 (AF_1240), UniProt O29028, EC 4.2.1.20
  (1S,2R)-1-C-(indol-3-yl)glycerol 3-phosphate + L-serine = D-glyceraldehyde 3-phosphate + L-tryptophan + H2O [RHEA:10532]
  Cofactors: pyridoxal 5'-phosphate

Pathway: L-tryptophan biosynthesis (amino-acid biosynthesis) in Archaeoglobus fulgidus (strain ATCC 49558 / DSM 4304 / JCM 9628 / NBRC 100126 / VC-16).
